# hydrocephalus-inducing protein
KEGG ortholog K17570
Symbol: HYDIN

[Diseases]
Primary ciliary dyskinesia (H00564)

[Functional classification]
KEGG Orthology (KO) > Brite Hierarchies > Protein families: metabolism > Protein phosphatases and associated proteins
KEGG Orthology (KO) > Brite Hierarchies > Protein families: signaling and cellular processes > Cilium and associated proteins
Protein phosphatases and associated proteins > Protein serine/threonine phosphatases > Phosphoprotein phosphatases (PPPs) > Protein phosphatase-1 > PP1-interacting proteins (PIPs)
Cilium and associated proteins > Motile cilia and associated proteins > Sperm associated proteins

[Genes in model organisms]
Homo sapiens (human): HYDIN
Mus musculus (house mouse): Hydin
Drosophila melanogaster (fruit fly): CG15824
Rattus norvegicus (rat): Hydin
Danio rerio (zebrafish): hydin

[References]
Olbrich H et al. Recessive HYDIN mutations cause primary ciliary dyskinesia without randomization of left-right body asymmetry. Am J Hum Genet 91:672-84 (2012) doi:10.1016/j.ajhg.2012.08.016
Lechtreck KF et al. Mutations in Hydin impair ciliary motility in mice. J Cell Biol 180:633-43 (2008) doi:10.1083/jcb.200710162
